Organism: Bacillus subtilis 168
Source: SubtiWiki

Activated targets (3):
Operon bsdB-bsdC-bsdD
  - bsdB (BSU_03630), phenolic acid decarboxylase
  - bsdC (BSU_03640), phenolic acid decarboxylase
  - bsdD (BSU_03651), phenolic acid decarboxylase

Regulon: bsdA regulon
transcriptional activator (LysR family)
Regulator gene: HTH-type transcriptional regulator BsdA (LysR family)
Function: regulation of resistance to salicylic acid
Locus: BSU_03620
